itprip, inositol 1,4,5-trisphosphate receptor interacting protein (Danio rerio)

Lipid-related gene in the LIPID MAPS Proteome Database (LMP011958). Gene ID 550570. UniProt Q567X9.

Synonyms: zgc:110677
GO component: extracellular region (IEA)
Domains: Inositol 1,4,5-trisphosphate receptor-interacting protein; Inositol 1,4,5-trisphosphate receptor-interacting protein family; Mab-21 domain